MNXR113858: (S)-2-(4-chloro-2-methylphenoxy)propanoate,2-oxoglutarate:oxygen oxidoreductase (pyruvate-forming)

Reaction: 2-methyl-4-chlorophenol (MNXM10180) + CO2 (MNXM13) + pyruvate (MNXM23) + succinate (MNXM25) = 2-oxoglutarate (MNXM1368744) + (S)-2-(4-chloro-2-methylphenoxy)propanoate (MNXM146334) + O2 (MNXM735438)
Mass and charge balanced.
Compounds:
- 2-methyl-4-chlorophenol (MNXM10180; chebi:1800), C7H7ClO, charge 0, SMILES CC1=CC(Cl)=CC=C1O
- CO2 (MNXM13; chebi:16526), CO2, charge 0, SMILES O=C=O
- pyruvate (MNXM23; chebi:15361), C3H3O3, charge -1, SMILES CC(=O)C(=O)[O-]
- succinate (MNXM25; chebi:30031), C4H4O4, charge -2, SMILES O=C([O-])CCC(=O)[O-]
- 2-oxoglutarate (MNXM1368744; chebi:16810), C5H4O5, charge -2, SMILES O=C([O-])CCC(=O)C(=O)[O-]
- (S)-2-(4-chloro-2-methylphenoxy)propanoate (MNXM146334; chebi:75285), C10H10ClO3, charge -1, SMILES CC1=CC(Cl)=CC=C1O[C@@H](C)C(=O)[O-]
- O2 (MNXM735438; chebi:15379), O2, charge 0, SMILES O=O
EC numbers: 1.14.11.43 ((S)-dichlorprop dioxygenase (2-oxoglutarate))

The same reaction in each source database:
- KEGG R10527 ((S)-2-(4-chloro-2-methylphenoxy)propanoate,2-oxoglutarate:oxygen oxidoreductase (pyruvate-forming)): (S)-2-(4-Chloro-2-methylphenoxy)propanoate + 2-Oxoglutarate + Oxygen <=> 4-Chloro-2-methylphenol + Pyruvate + Succinate + CO2
- MetaCyc RXN-14820: (S)-mecoprop + 2-oxoglutarate + dioxygen => 2-methyl-4-chlorophenol + pyruvate + succinate + CO2
- Rhea 37831: (S)-2-(4-chloro-2-methylphenoxy)propanoate + 2-oxoglutarate + O2 = 2-methyl-4-chlorophenol + pyruvate + succinate + CO2
- ModelSEED rxn40303 ((S)-2-(4-chloro-2-methylphenoxy)propanoate,2-oxoglutarate:oxygen oxidoreductase (pyruvate-forming)): O2 + 2-Oxoglutarate + (S)-2-(4-Chloro-2-methylphenoxy)propanoate = CO2 + Pyruvate + Succinate + 4-Chloro-2-methylphenol
